# The SARS-CoV-2 ORF10 Viroporin (ORF10 Viroporin) Family (TC 1.A.128)

Transporter Classification Database family. Class 1: Channels/Pores; subclass 1.A: α-Type Channels.

The SARS-CoV-2 ORF10 Viroporin (ORF10 Viroporin) Family This family consists of a single protein of 38 aas and 1 TMS. It has no homologues in the NCBI protein database as of 3/2020. The dire need for COVID-19 treatments has inspired strategies of repurposing approved drugs. Amantadine has been suggested as a candidate, and cellular as well as clinical studies have indicated beneficial effects of this drug. Toft-Bertelsen et al. 2021 demonstrated that amantadine and hexamethylene-amiloride (HMA), but not rimantadine, block the ion channel activity of Protein E from SARS-CoV-2, a conserved viroporin among coronaviruses. They bind to Protein E as evaluated by solution NMR and molecular dynamics simulations. They identified two novel viroporins of SARS-CoV-2; ORF7b and ORF10, by showing ion channel activity in an X. laevis oocyte expression system. Amantadine also blocks the ion channel activity of ORF10. A screen of known viroporin inhibitors on Protein E, ORF7b, ORF10 and Protein 3a from SARS-CoV-2 revealed inhibition of Protein E and ORF7b by emodin and xanthene, the latter also blocking Protein 3a. This illustrates a general potential of well-known ion channel blockers against SARS-CoV-2 and specifically a dual molecular basis for the promising effects of amantadine in COVID-19 treatment. Amantadine could be a novel, cheap, readily available and effective way to treat COVID-19 (Toft-Bertelsen et al. 2021). The protein members of this family are all small (40 - 60 aas in length) with a single TMS. They do not show appreciable sequence similarity with other protein s in TCDB as of 1/2022. A cell-based system combined with flow cytometry has been used to evaluate antibody responses against SARS-CoV-2 transmembrane proteins in patients with COVID-19 (Martin et al. 2022).